Apoptosis signaling pathway

Organism: multiple species (generic pathway)
Source: PANTHER Pathway P00006

Outcomes:
- Anti-apoptosis: regulated by: NFkappaB {active}
- Pro-apoptotic: regulated by: P53 {active}
- Pro-apoptotic: regulated by: Caspase 9 {active}
- Pro-apoptotic: regulated by: Complex (Fos/c-Jun) {active}
- Pro-apoptotic: regulated by: Caspase 3 {active}
- Pro-apoptotic: regulated by: ATF {active}
- Pro-apoptotic: regulated by: Caspase 7 {active}

Signal transduction pathways known to be associated with mediating the induction or inhibition of the cellular death processes. Primarily repesentative of the the death receptor pathways.
Medline=10209152
Medline=10209153
Medline=10966458
Medline=11832206
Medline=12949498
Medline=14744432
Medline=14996498
Medline=9039262
Medline=9069264
Medline=9721089
Website=http://www-personal.umich.edu/~ino/List/AList.html
Website=http://www.bdbiosciences.com/pdfs/newsletters/02-7900030-36-A1.pdf
PMID: 10209152
PMID: 10209153
PMID: 10966458
PMID: 11832206
PMID: 12949498
PMID: 14744432
PMID: 14996498
PMID: 9039262
PMID: 9069264
PMID: 9721089

Steps (the source gives no order; links and order are inferred where one step's product is used by another):

Step 1. Heterodimer association
Equation: FAS [intracellular] + FAS ligand => Complex (FAS/FAS ligand) {active} [intracellular]
Where:
  FAS: family of Homo sapiens FAS; Macaca mulatta FAS; Mus musculus Fas; Pan troglodytes FAS; Rattus norvegicus Fas
  FAS ligand: family of Homo sapiens FASLG; Macaca mulatta FASLG; Mus musculus Fasl; Pan troglodytes FASLG; Rattus norvegicus Faslg
  Complex (FAS/FAS ligand) {active} = complex of FAS ligand, 3 FAS
  FAS (as a complex) = complex of FAS
Next: step 2

Step 2. State transition
Equation: Complex (FAS/FAS ligand) {active} + DAXX + FADD => Complex (FAS/DAXX/ FADD/FAS ligand) {active}
Takes place in: intracellular
Where:
  DAXX: family of Homo sapiens DAXX; Macaca mulatta DAXX; Mus musculus Daxx; Pan troglodytes DAXX; Rattus norvegicus Daxx
  FADD: family of Homo sapiens FADD; Mus musculus Fadd; Pan troglodytes FADD; Rattus norvegicus Fadd
  Complex (FAS/DAXX/ FADD/FAS ligand) {active} = complex of DAXX, FADD, 3 FAS, FAS ligand
Next: step 3, step 23, step 4

Step 3. State transition
Equation: Caspase 8 => Caspase 8 {active}
Takes place in: intracellular
Enzyme or catalyst: Complex (FAS/DAXX/ FADD/FAS ligand) {active}
Negative regulators: Flip {active}
Where:
  Caspase 8: family of Homo sapiens CASP8; Danio rerio casp8; Gallus gallus CASP8; Mus musculus Casp8; Rattus norvegicus Casp8
  Flip: family of Homo sapiens CFLAR; Macaca mulatta CFLAR; Mus musculus Cflar; Pan troglodytes CFLAR
Next: step 18, step 19, step 20, step 34

Step 4. State transition
Equation: Caspase 10 => Caspase 10 {active}
Takes place in: intracellular
Enzyme or catalyst: Complex (FAS/DAXX/ FADD/FAS ligand) {active}
Negative regulators: Flip {active}
Where:
  Caspase 10: family of Homo sapiens CASP10; Pan troglodytes CASP10

Step 5. Heterodimer association
Equation: TNFR1 [intracellular] + TNF => Complex (TNFR1/TNF) {active} [intracellular]
Where:
  TNFR1: family of Homo sapiens TNFRSF1A; Bos taurus TNFRSF1A; Macaca mulatta TNFRSF1A; Mus musculus Tnfrsf1a; Rattus norvegicus Tnfrsf1a
  TNF: family of Homo sapiens LTA, LTB, TNF; Bos taurus LTA; Canis lupus familiaris TNF; Macaca mulatta LTA, TNF, LTB; Mus musculus Lta, Ltb, Tnf; Pan troglodytes LTA, LTB; Rattus norvegicus Ltb, Lta, Tnf
  Complex (TNFR1/TNF) {active} = complex of 3 TNFR1, TNF
  TNFR1 (as a complex) = complex of TNFR1
Next: step 22, step 6, step 16

Step 6. Heterodimer association
Equation: RAIDD {active} + RIP + TRAF2 {active} + TRADD {active} => Complex (TRADD/RAIDD/ TRAF2/RIP) {active}
Takes place in: intracellular
Enzyme or catalyst: Complex (TNFR1/TNF) {active}
Where:
  RAIDD: family of Homo sapiens CRADD; Macaca mulatta CRADD; Mus musculus Cradd; Pan troglodytes CRADD
  RIP: family of Homo sapiens RIPK1; Macaca mulatta RIPK1; Mus musculus Ripk1; Pan troglodytes RIPK1
  TRAF2: family of Homo sapiens TRAF2; Canis lupus familiaris TRAF2; Drosophila melanogaster Traf6; Mus musculus Traf2; Pan troglodytes TRAF2; Rattus norvegicus Traf2
  TRADD: family of Homo sapiens TRADD; Danio rerio tradd; Mus musculus Tradd; Pan troglodytes TRADD; Rattus norvegicus Tradd
  Complex (TRADD/RAIDD/ TRAF2/RIP) {active} = complex of RIP, TRAF2, TRADD, RAIDD
Next: step 7, step 15, step 14, step 8, step 9, step 38, step 12

Step 7. State transition
Equation: Caspase 8 => Caspase 8 {active}
Takes place in: intracellular
Enzyme or catalyst: Complex (TRADD/RAIDD/ TRAF2/RIP) {active}
Negative regulators: Flip {active}
Next: step 18, step 19, step 20, step 34

Step 8. State transition
Equation: GCK => GCK {active}
Takes place in: intracellular
Enzyme or catalyst: Complex (TRADD/RAIDD/ TRAF2/RIP) {active}
Where:
  GCK: family of Homo sapiens MAP4K2; Bos taurus MAP4K5, MAP4K2; Caenorhabditis briggsae A0AAE9F5H5; Caenorhabditis elegans gck-2; Canis lupus familiaris MAP4K5; Drosophila melanogaster hppy; Gallus gallus MAP4K5; Macaca mulatta MAP4K5; Mus musculus Map4k1, Map4k2, Map4k5; Pan troglodytes MAP4K2, MAP4K5; Rattus norvegicus Map4k1, Map4k2, Map4k5
Next: step 10, step 11

Step 9. State transition
Equation: GCKR => GCKR {active}
Takes place in: intracellular
Enzyme or catalyst: Complex (TRADD/RAIDD/ TRAF2/RIP) {active}
Where:
  GCKR: family of Homo sapiens MAP4K3, MAP4K4; Bos taurus MAP4K3, MAP4K5; Caenorhabditis briggsae A0AAE9F5H5; Caenorhabditis elegans gck-2; Canis lupus familiaris MAP4K5, MAP4K3; Drosophila melanogaster hppy; Gallus gallus MAP4K5; Macaca mulatta MAP4K5, MAP4K3; Monodelphis domestica MAP4K3; Mus musculus Map4k1, Map4k3, Map4k4, Map4k5; Pan troglodytes MAP4K3, MAP4K5; Rattus norvegicus Map4k4, Map4k1, Map4k5, Map4k3
Next: step 10, step 11

Step 10. State transition
Equation: ASK1 => ASK1 {active}
Takes place in: intracellular
Enzyme or catalyst: GCKR {active} | GCK {active}
Where:
  ASK1: family of Homo sapiens MAP3K5; Bos taurus MAP3K5; Macaca mulatta MAP3K5; Mus musculus Map3k5; Pan troglodytes MAP3K5
Next: step 24, step 25, step 28

Step 11. State transition
Equation: MEKK1 => MEKK1 {active}
Takes place in: intracellular
Enzyme or catalyst: GCKR {active} | GCK {active}
Where:
  MEKK1: family of Homo sapiens MAP3K1; Bos taurus MAP3K1; Macaca mulatta MAP3K1; Mus musculus Map3k1; Pan troglodytes MAP3K1; Rattus norvegicus Map3k1
Next: step 24, step 28

Step 12. State transition
Equation: PI3K => PI3K {active}
Takes place in: intracellular
Enzyme or catalyst: Complex (TRADD/RAIDD/ TRAF2/RIP) {active}
Where:
  PI3K: family of Homo sapiens PIK3CG, PIK3CB, PIK3CD, PIK3CA; Bos taurus PIK3CA, PIK3CB, PIK3CD; Canis lupus familiaris PIK3CG, PIK3CB, PIK3CA; Dictyostelium discoideum pikB, pikC, pikA; Drosophila melanogaster Pi3K92E; Gallus gallus PIK3CA; Macaca mulatta PIK3CG, PIK3CA, PIK3CD, PIK3CB; Monodelphis domestica A0A5F8GWH0, PIK3CA; Mus musculus Pik3cd, Pik3cg, Pik3cb, Pik3ca; Ornithorhynchus anatinus PIK3CB, PIK3CA; Pan troglodytes PIK3CA, PIK3CG, PIK3CB; Rattus norvegicus Pik3cb, Pik3cd, Pik3ca, Pik3cg; Xenopus tropicalis pik3ca
Next: step 13

Step 13. State transition
Equation: AKT => AKT {active}
Takes place in: intracellular
Enzyme or catalyst: PI3K {active}
Where:
  AKT: family of Homo sapiens AKT1, AKT3, AKT2; Anopheles gambiae 1269396; Bos taurus AKT2, AKT3, AKT1; Caenorhabditis elegans akt-1, akt-2; Canis lupus familiaris AKT3; Danio rerio akt3b, akt2; Drosophila melanogaster Akt; Gallus gallus AKT1; Macaca mulatta AKT1, AKT3; Monodelphis domestica AKT3, AKT1; Mus musculus Akt3, Akt2, Akt1; Pan troglodytes AKT2, AKT3; Rattus norvegicus Akt1, Akt2
Next: step 39

Step 14. State transition
Equation: PKCs => PKCs {active}
Takes place in: intracellular
Enzyme or catalyst: Complex (TRADD/RAIDD/ TRAF2/RIP) {active}
Where:
  PKCs: family of Homo sapiens PRKCQ, PRKCH, PRKCB, PRKCG, PRKCA, PRKCD, PRKCE; Bos taurus PRKCE, PRKCQ, PRKCG, PRKCB, PRKCH; Caenorhabditis briggsae A0AAE9D595; Caenorhabditis elegans tpa-1, pkc-1; Canis lupus familiaris PRKCD, PRKCH, PRKCQ; Drosophila melanogaster Pkc53E; Gallus gallus PRKCE; Macaca mulatta PRKCQ, PRKCB, PRKCE, PRKCA, PRKCG; Monodelphis domestica A0A5F8GDI8, F6RA79; Mus musculus Prkca, Prkcg, Prkcd, Prkcb, Prkce, Prkch, Prkcq; Pan troglodytes PRKCH, PRKCB, PRKCE, PRKCA; Rattus norvegicus Prkcd, Prkcq, Prkcg, Prkch, Prkce; Xenopus tropicalis prkcb
Next: step 39

Step 15. State transition
Equation: Caspase 10 => Caspase 10 {active}
Takes place in: intracellular
Enzyme or catalyst: Complex (TRADD/RAIDD/ TRAF2/RIP) {active}
Negative regulators: Flip {active}

Step 16. Heterodimer association
Equation: FADD {active} + TRADD {active} => Complex (FADD/TRADD) {active}
Takes place in: intracellular
Enzyme or catalyst: Complex (TNFR1/TNF) {active}
Where:
  Complex (FADD/TRADD) {active} = complex of FADD, TRADD
Next: step 17, step 21

Step 17. State transition
Equation: Caspase 8 => Caspase 8 {active}
Takes place in: intracellular
Enzyme or catalyst: Complex (FADD/TRADD) {active}
Negative regulators: SODD {active}
Where:
  SODD: family of Homo sapiens BAG4; Macaca mulatta BAG4; Mus musculus Bag4; Pan troglodytes BAG4
Next: step 18, step 19, step 20, step 34

Step 18. State transition
Equation: Caspase 7 => Caspase 7 {active}
Takes place in: intracellular
Enzyme or catalyst: Caspase 10 {active} | Caspase 8 {active}
Where:
  Caspase 7: family of Homo sapiens CASP7; Bos taurus CASP7; Macaca mulatta CASP7; Pan troglodytes CASP7; Rattus norvegicus Casp7
Next: step 61, Pro-apoptotic, Pro-apoptotic

Step 19. State transition
Equation: Caspase 3 => Caspase 3 {active}
Takes place in: intracellular
Enzyme or catalyst: Caspase 8 {active} | Caspase 10 {active}
Where:
  Caspase 3: family of Homo sapiens CASP3; Canis lupus familiaris CASP3; Danio rerio casp3a; Gallus gallus CASP3; Macaca mulatta CASP3; Mus musculus Casp3; Rattus norvegicus Casp3
Next: step 61, Pro-apoptotic, Pro-apoptotic

Step 20. State transition
Equation: Caspase 3 => Caspase 3 {active}
Takes place in: intracellular
Enzyme or catalyst: Caspase 8 {active} | Caspase 10 {active}
Next: step 61, Pro-apoptotic, Pro-apoptotic

Step 21. State transition
Equation: Caspase 10 => Caspase 10 {active}
Takes place in: intracellular
Enzyme or catalyst: Complex (FADD/TRADD) {active}
Negative regulators: SODD {active}

Step 22. Heterodimer association
Equation: Complex (TNFR1/TNF) {active} + MADD => Complex (TNFR1/TNF/ MADD) {active}
Takes place in: intracellular
Where:
  MADD: family of Homo sapiens MADD; Bos taurus MADD; Canis lupus familiaris MADD; Macaca mulatta MADD; Mus musculus Madd; Pan troglodytes MADD; Rattus norvegicus Madd
  Complex (TNFR1/TNF/ MADD) {active} = complex of TNF, MADD, 3 TNFR1
Next: step 23

Step 23. State transition
Equation: ASK1 => ASK1 {active}
Takes place in: intracellular
Enzyme or catalyst: Complex (FAS/DAXX/ FADD/FAS ligand) {active} | Complex (TNFR1/TNF/ MADD) {active}
Next: step 24, step 25, step 28

Step 24. State transition
Equation: MKK7 => MKK7 {active}
Takes place in: intracellular
Enzyme or catalyst: MEKK1 {active} | ASK1 {active}
Where:
  MKK7: family of Homo sapiens MAP2K7; Mus musculus Map2k7; Pan troglodytes MAP2K7; Rattus norvegicus Map2k7
Next: step 29

Step 25. State transition
Equation: MKK3 => MKK3 {active}
Takes place in: intracellular
Enzyme or catalyst: ASK1 {active}
Where:
  MKK3: family of Homo sapiens MAP2K3; Mus musculus Map2k3; Ornithorhynchus anatinus MAP2K3; Rattus norvegicus Map2k3
Next: step 26

Step 26. State transition
Equation: MAPK => MAPK {active}
Takes place in: intracellular
Enzyme or catalyst: MKK3 {active}
Where:
  MAPK: family of Homo sapiens MAPK1, MAPK3; Arabidopsis thaliana MPK10, MPK13, MPK7, MPK4, MPK1, MPK14, MPK2, MPK3, MPK11, MPK6; Aspergillus nidulans FGSC A4 mpkB; Bos taurus MAPK3; Caenorhabditis elegans mpk-1; Candida albicans SC5314 CEK1; Canis lupus familiaris A0A8I3NHW4, MAPK1; Chlamydomonas reinhardtii CHLRE_01g010000v5; Danio rerio mapk1, mapk3; Macaca mulatta MAPK1, MAPK3; Monodelphis domestica F7E823, MAPK1, MAPK3; Mus musculus Mapk1, Mapk3; Mycosarcoma maydis UMAG_03305; Neurospora crassa OR74A mak-2; Oryza sativa Japonica Group MPK1, MPK5, MPK4, MPK3; Pan troglodytes MAPK1, MAPK3; Parastagonospora nodorum SN15 A0A7U2HYS4; Rattus norvegicus Mapk1, Mapk3; Saccharomyces cerevisiae S288C FUS3, KSS1; Schizosaccharomyces pombe 972h- spk1; Sclerotinia sclerotiorum 1980 UF-70 SS1G_11866
Next: step 27

Step 27. State transition
Equation: ATF => ATF {active}
Takes place in: nucleus
Enzyme or catalyst: MAPK {active} [intracellular]
Where:
  ATF: family of Homo sapiens JDP2, ATF2, ATF1, CREM, ATF4, ATF6, ATF7, ATF3, ATF6B; Bos taurus CREB1, ATF7, ATF1; Canis lupus familiaris ATF2, ATF3, LOC607149; Gallus gallus RCJMB04_15e18, ATF2, ATF4; Macaca mulatta ATF3, ATF1, ATF6, ATF7; Monodelphis domestica CREB1, CREM, F7BRQ2, ATF2; Mus musculus Atf1, Crem, Atf6, Atf3, Atf4, Atf6b, Atf2, Atf7, Jdp2; Ornithorhynchus anatinus ATF3; Pan troglodytes ATF2, JDP2, ATF4, ATF3, ATF6B, ATF6, ATF1, ATF7; Rattus norvegicus Atf7, Creb1, Atf4, Atf6b, Atf3, Jdp2, Atf6
Next: Pro-apoptotic

Step 28. State transition
Equation: SEK1 => SEK1 {active}
Takes place in: intracellular
Enzyme or catalyst: ASK1 {active} | MEKK1 {active}
Where:
  SEK1: family of Homo sapiens MAP2K4; Danio rerio map2k4a; Mus musculus Map2k4
Next: step 29

Step 29. State transition
Equation: JNK => JNK {active}
Takes place in: intracellular
Enzyme or catalyst: SEK1 {active} | MKK7 {active}
Where:
  JNK: family of Homo sapiens MAPK9, MAPK8, MAPK10; Bos taurus MAPK10; Caenorhabditis briggsae A0AAE9EUM1; Caenorhabditis elegans kgb-1, jnk-1, Y51B9A.9, C49C3.10; Canis lupus familiaris MAPK10, MAPK9; Danio rerio mapk8b, mapk10; Drosophila melanogaster bsk; Gallus gallus MAPK9, MAPK10, MAPK8; Macaca mulatta MAPK8, MAPK10; Monodelphis domestica MAPK9; Mus musculus Mapk9, Mapk8, Mapk10; Ornithorhynchus anatinus MAPK9; Pan troglodytes MAPK8, MAPK9; Rattus norvegicus Mapk9, Mapk10
Next: step 30

Step 30. State transition
Equation: Complex (Fos/c-Jun) => Complex (Fos/c-Jun) {active}
Takes place in: nucleus
Enzyme or catalyst: JNK {active} [intracellular]
Where:
  Complex (Fos/c-Jun) = complex of c-Jun, Fos
  c-Jun: family of Homo sapiens JUN; Bos taurus JUN; Gallus gallus JUN; Mus musculus Jun; Rattus norvegicus Jun
  Fos: family of Homo sapiens FOS; Bos taurus FOS; Canis lupus familiaris FOS; Danio rerio fosab; Macaca mulatta FOS; Monodelphis domestica FOS; Mus musculus Fos; Pan troglodytes FOS; Rattus norvegicus Fos; Xenopus tropicalis fos
  Complex (Fos/c-Jun) {active} = complex of Fos, c-Jun
Next: Pro-apoptotic

Step 31. Heterodimer association
Equation: TRAIL-R [intracellular] + TRAIL => Complex (TRAIL-R/TRAIL) {active} [intracellular]
Where:
  TRAIL-R: family of Homo sapiens TNFRSF10D, TNFRSF10B, TNFRSF10C, TNFRSF10A; Mus musculus Tnfrsf10b; Pan troglodytes TNFRSF10D, TNFRSF10C, TNFRSF10B, TNFRSF10A
  TRAIL: family of Homo sapiens TNFSF10; Macaca mulatta TNFSF10; Mus musculus Tnfsf10; Pan troglodytes A0A0U5J5G6
  Complex (TRAIL-R/TRAIL) {active} = complex of TRAIL-R, TRAIL
Next: step 32

Step 32. Known transition omitted
Equation: Complex (TRAIL-R/TRAIL) {active} => Unknown adaptor
Takes place in: intracellular
Next: step 34

Step 33. State transition
Equation: Bcl-2 => Bcl-2 {active}
Takes place in: intracellular
Negative regulators: Blk
Where:
  Bcl-2: family of Homo sapiens BCL2; Bos taurus BCL2; Gallus gallus BCL2; Mus musculus Bcl2; Pan troglodytes BCL2; Rattus norvegicus Bcl2
  Blk: family of Mus musculus Bik; Rattus norvegicus Bik
Next: step 35, step 44, step 34

Step 34. State transition
Equation: Bid [intracellular] => Bid {active} [mitochondrion]
Enzyme or catalyst: Caspase 10 {active} [intracellular] | Caspase 8 {active} [intracellular] | Unknown adaptor [intracellular]
Negative regulators: Bcl-2 {active} [intracellular]
Next: step 44

Step 35. Heterodimer association
Equation: Bik + Bcl-2 {active} => Complex (Bcl-2/Bik)
Takes place in: intracellular
Where:
  Bik: family of Homo sapiens BIK; Mus musculus Bik; Pan troglodytes BIK; Rattus norvegicus Bik
  Complex (Bcl-2/Bik) = complex of Bcl-2, Bik

Step 36. Heterodimer association
Equation: TNF + TNFR2 [intracellular] => Complex (TNFR2/TNF) {active} [intracellular]
Where:
  TNFR2: family of Homo sapiens TNFRSF1B; Macaca mulatta TNFRSF1B; Mus musculus Tnfrsf1b; Pan troglodytes TNFRSF1B; Rattus norvegicus Tnfrsf1b
  Complex (TNFR2/TNF) {active} = complex of TNF, 3 TNFR2
  TNFR2 (as a complex) = complex of TNFR2
Next: step 37

Step 37. Heterodimer association
Equation: Complex (TNFR2/TNF) {active} + TRAF2 {active} => Complex (TNFR2/TNF/ TRAF2) {active}
Takes place in: intracellular
Where:
  Complex (TNFR2/TNF/ TRAF2) {active} = complex of TRAF2, 3 TNFR2, TNF
Next: step 38

Step 38. State transition
Equation: NIK => NIK {active}
Takes place in: intracellular
Enzyme or catalyst: Complex (TNFR2/TNF/ TRAF2) {active} | Complex (TRADD/RAIDD/ TRAF2/RIP) {active}
Where:
  NIK: family of Homo sapiens MAP3K14; Macaca mulatta MAP3K14; Mus musculus Map3k14; Pan troglodytes MAP3K14; Rattus norvegicus Map3k14
Next: step 39

Step 39. State transition
Equation: IKK => IKK {active}
Takes place in: intracellular
Enzyme or catalyst: NIK {active} | AKT {active} | PKCs {active}
Where:
  IKK: family of Homo sapiens IKBKB, CHUK; Bos taurus IKBKB, CHUK; Canis lupus familiaris IKBKB, CHUK; Drosophila melanogaster IKKbeta; Macaca mulatta IKBKB, CHUK; Mus musculus Chuk, Ikbkb; Pan troglodytes IKBKB, CHUK; Rattus norvegicus Chuk, Ikbkb
Next: step 40

Step 40. State transition
Equation: IkappaB => IkappaB
Takes place in: intracellular
Enzyme or catalyst: IKK {active}
Where:
  IkappaB: family of Homo sapiens NFKBIA; Bos taurus NFKBIA; Canis lupus familiaris NFKBIA; Gallus gallus NFKBIA; Macaca mulatta NFKBIA; Mus musculus Nfkbia; Pan troglodytes NFKBIA; Rattus norvegicus Nfkbia
Next: step 41

Step 41. State transition
Equation: IkappaB => IkappaB
Takes place in: intracellular
Next: step 42

Step 42. State transition
Equation: IkappaB => (degraded)
Takes place in: intracellular

Step 43. State transition
Equation: Bim => Bim {active}
Takes place in: intracellular
Negative regulators: Mcl1
Where:
  Bim: family of Homo sapiens BCL2L11; Canis lupus familiaris BCL2L11; Mus musculus Bcl2l11; Pan troglodytes BCL2L11
  Mcl1: family of Homo sapiens MCL1; Danio rerio mcl1a; Macaca mulatta MCL1; Mus musculus Mcl1
Next: step 44

Step 44. Dissociation
Equation: Complex (Bax/Bak) [intracellular] => Bax {active} [mitochondrion] + Bak {active} [mitochondrion]
Enzyme or catalyst: Bcl-xS [intracellular] | Bim {active} [intracellular] | Bad [intracellular] | Bid {active} [mitochondrion] | Bok [intracellular]
Negative regulators: Bcl-2 {active} [intracellular]
Where:
  Complex (Bax/Bak) = complex of Bax, Bak
  Bax: family of Homo sapiens BAX; Bos taurus BAX; Danio rerio baxa; Mus musculus Bax; Rattus norvegicus Bax; Xenopus tropicalis bax
  Bak: family of Homo sapiens BAK1; Mus musculus Bak1; Pan troglodytes BAK1; Rattus norvegicus Bak1
  Bcl-xS: family of Homo sapiens BCL2L1; Mus musculus Bcl2l1; Rattus norvegicus Bcl2l1
  Bok: family of Homo sapiens BOK; Bos taurus BOK; Gallus gallus BOK; Monodelphis domestica BOK; Mus musculus Bok; Ornithorhynchus anatinus BOK; Rattus norvegicus Bok
Next: step 45, step 54, step 46, step 51

Step 45. Heterodimer association
Equation: Bax {active} [mitochondrion] + Bak {active} [mitochondrion] => Complex (Bax/Bak) [intracellular]
Enzyme or catalyst: Bcl-w [intracellular] | Bi1 [intracellular] | Bag [intracellular]
Where:
  Bcl-w: family of Homo sapiens BCL2L2; Bos taurus BCL2L2; Mus musculus Bcl2l2; Rattus norvegicus Bcl2l2; Xenopus tropicalis bcl2l2
  Bi1: family of Homo sapiens TMBIM6; Anopheles gambiae 1276444; Arabidopsis thaliana BI-1, DL4825C; Bos taurus TMBIM6; Canis lupus familiaris TMBIM6; Drosophila melanogaster BI-1; Mus musculus Tmbim6; Oryza sativa Japonica Group BI1; Rattus norvegicus Tmbim6
  Bag: family of Homo sapiens BAG3; Macaca mulatta BAG3, BAG1; Mus musculus Bag3, Bag1; Pan troglodytes BAG3; Rattus norvegicus Bag1, Bag3
Next: step 44

Step 46. Transport
Equation: Smac/Diablo [mitochondrion] => Smac/Diablo {active} [intracellular]
Enzyme or catalyst: Bak {active} [mitochondrion]
Where:
  Smac/Diablo: family of Homo sapiens DIABLO; Canis lupus familiaris DIABLO; Drosophila melanogaster dbo; Mus musculus Diablo; Pan troglodytes DIABLO; Rattus norvegicus Diablol1
Next: step 47, step 48

Step 47. State transition
Equation: c-IAP1,2 => c-IAP1,2 {active}
Takes place in: intracellular
Enzyme or catalyst: Smac/Diablo {active}
Where:
  c-IAP1,2: family of Homo sapiens BIRC3, BIRC2; Danio rerio birc2; Gallus gallus ITA; Macaca mulatta BIRC2; Mus musculus Birc2, Birc3; Pan troglodytes BIRC2, BIRC3; Rattus norvegicus Birc2, Birc3
Next: step 49, step 56, step 50

Step 48. State transition
Equation: XIAP => XIAP {active}
Takes place in: intracellular
Enzyme or catalyst: Smac/Diablo {active}
Where:
  XIAP: family of Homo sapiens XIAP; Danio rerio xiap; Gallus gallus BIRC8; Mus musculus Xiap; Pan troglodytes XIAP; Rattus norvegicus Xiap
Next: step 49, step 56, step 50

Step 49. State transition
Equation: Caspase 3 => Caspase 3 {active}
Takes place in: intracellular
Negative regulators: c-IAP1,2 {active} | XIAP {active}
Next: step 61, Pro-apoptotic, Pro-apoptotic

Step 50. State transition
Equation: Caspase 7 => Caspase 7 {active}
Takes place in: intracellular
Enzyme or catalyst: Caspase 10 {active}
Negative regulators: c-IAP1,2 {active} | XIAP {active}
Next: step 61, Pro-apoptotic, Pro-apoptotic

Step 51. Transport
Equation: AIF [mitochondrion] => AIF {active} [intracellular]
Enzyme or catalyst: Bak {active} [mitochondrion]
Negative regulators: HSP70 [intracellular]
Where:
  AIF: family of Homo sapiens AIFM1; Bos taurus AIFM1; Canis lupus familiaris AIFM1; Drosophila melanogaster AIF; Macaca mulatta AIFM1; Mus musculus Aifm1; Pan troglodytes AIFM1; Rattus norvegicus Aifm1
  HSP70: family of Homo sapiens HSPA6, HSPA1A, HSPA1B, HSPA8, HSPA2, HSPA1L, HSPA5; Anopheles gambiae 1275756, 5667627, AGAP004581, AGAP004192; Arabidopsis thaliana BIP3, HSP70-3, HSP70-1, BIP2, HSP70-18, HSP70-4, BIP1, HSP70-5; Aspergillus nidulans FGSC A4 ANIA_02062; Bos taurus HSPA1A, HSPA6, HSPA8, HSPA1L; Caenorhabditis briggsae A0AAE9D3B6, A0AAE9JCL8, A0AAE9E132; Caenorhabditis elegans hsp-4, hsp-3, hsp-1, CELE_F44E5.4, hsp-70; Candida albicans SC5314 HSP70; Canis lupus familiaris HSPA2, HSPA5, LOC474850; Chlamydomonas reinhardtii CHLRE_08g372100v5; Danio rerio hspa8, hsp70l, hspa8b, hsc70, mcm5, hsp70.3, hspa5; Dictyostelium discoideum hspB; Dictyostelium purpureum DICPUDRAFT_49867; Drosophila melanogaster Hsp70Ba, Hsp68, Hsp70Aa, Hsc70-1, Hsp70Bbb, Hsc70-2, Hsc70-4, Hsc70-3; Entamoeba histolytica HM-1:IMSS EHI_052860; Gallus gallus HSPA5; Leishmania major LMJF_28_2770; Macaca mulatta HSPA8, HSPA5, HSPA1L, LOC709412; Monodelphis domestica F6XFE0, A0A5F8HEW5, HSPA5, F6V652; Mus musculus Hspa8, Hspa1l, Hspa1b, Hspa2, Hspa1a, Hspa5; Neurospora crassa OR74A grp78, hsps-1; Ornithorhynchus anatinus HSPA5, HSPA2; Oryza sativa Japonica Group Os01g0840100, Os03g0276500, BIP1, BIP2, Os03g0821100, Os05g0460000, Os11g0703900; Pan troglodytes HSPA8, HSPA1L, HSPA5, HSPA1B; Physcomitrium patens LOC112279602, LOC112288867, LOC112284680, LOC112284429, LOC112288678; Plasmodium falciparum 3D7 PF3D7_0818900; Pristionchus pacificus WBGene00094756; Rattus norvegicus Hspa2, Hspa5, Hspa8, Hspa1a; Saccharomyces cerevisiae S288C SSA4, SSA1, KAR2, SSA3, SSA2; Schizosaccharomyces pombe 972h- bip1, ssa2, ssa1; Thalassiosira pseudonana hsp70_4; Trypanosoma brucei brucei TREU927 Tb11.01.3110; Yarrowia lipolytica CLIB122 KAR2
Next: step 52

Step 52. Transport
Equation: endoG [mitochondrion] => endoG {active} [intracellular]
Enzyme or catalyst: AIF {active} [intracellular]
Where:
  endoG: family of Homo sapiens ENDOG; Canis lupus familiaris ENDOG; Drosophila melanogaster EndoG; Mus musculus Endog; Rattus norvegicus Endog

Step 53. State transition
Equation: Bcl-xL => Bcl-xL {active}
Takes place in: intracellular
Negative regulators: Blk
Regulated by: Diva
Where:
  Bcl-xL: family of Homo sapiens BCL2L1; Bos taurus BCL2L1; Canis lupus familiaris BCL2L1; Danio rerio bcl2l1; Gallus gallus BCL2L1; Macaca mulatta BCL2L1; Mus musculus Bcl2l1; Pan troglodytes BCL2L1; Rattus norvegicus Bcl2l1
  Diva: family of Homo sapiens BCL2L10; Macaca mulatta BCL2L10; Mus musculus Bcl2l10; Pan troglodytes BCL2L10; Rattus norvegicus Bcl2l10
Next: step 54

Step 54. Transport
Equation: Cytochrome C [mitochondrion] => Cytochrome C {active} [intracellular]
Enzyme or catalyst: Bax {active} [mitochondrion]
Negative regulators: Bcl-xL {active} [intracellular]
Where:
  Cytochrome C: family of Homo sapiens CYCS; Arabidopsis thaliana CYTC-1; Aspergillus nidulans FGSC A4 cycA; Bos taurus CYCT, CYCS; Caenorhabditis elegans cyc-2.1, cyc-2.2; Canis lupus familiaris CYCS; Chlamydomonas reinhardtii CHLRE_12g522600v5; Dictyostelium discoideum cytC; Drosophila melanogaster Cyt-c-d, Cyt-c-p; Gallus gallus CYC; Macaca mulatta CYCS, LOC694977; Monodelphis domestica LOC100010620; Mus musculus Cycs, Cyct; Neurospora crassa OR74A cyc-1; Oryza sativa Japonica Group CC-1, Os01g0885000; Pan troglodytes CYCS; Parastagonospora nodorum SN15 A0A7U2EZE8; Rattus norvegicus Cycs, Cycsl2; Saccharomyces cerevisiae S288C CYC1, CYC7; Schizosaccharomyces pombe 972h- cyc1; Xenopus tropicalis cyct
Next: step 55

Step 55. State transition
Equation: Apaf-1 => Apaf-1 {active}
Takes place in: intracellular
Enzyme or catalyst: Cytochrome C {active}
Where:
  Apaf-1: family of Homo sapiens APAF1; Bos taurus APAF1; Macaca mulatta APAF1; Mus musculus Apaf1; Pan troglodytes APAF1
Next: step 56

Step 56. State transition
Equation: Caspase 9 => Caspase 9 {active}
Takes place in: intracellular
Enzyme or catalyst: Apaf-1 {active}
Negative regulators: XIAP {active} | c-IAP1,2 {active}
Where:
  Caspase 9: family of Homo sapiens CASP9; Macaca mulatta CASP9; Mus musculus Casp9; Pan troglodytes CASP9; Rattus norvegicus Casp9
Next: Pro-apoptotic

Step 57. State transition
Equation: PACT => PACT {active}
Takes place in: intracellular
Activators (+): ds-RNA
Where:
  PACT: family of Homo sapiens PRKRA; Bos taurus PRKRA; Macaca mulatta PRKRA; Mus musculus Prkra; Pan troglodytes PRKRA; Rattus norvegicus Prkra
Next: step 58

Step 58. State transition
Equation: PKR => PKR {active}
Takes place in: intracellular
Enzyme or catalyst: PACT {active}
Where:
  PKR: family of Homo sapiens EIF2AK2; Mus musculus Eif2ak2; Pan troglodytes EIF2AK2
Next: step 61, step 59

Step 59. State transition
Equation: P53 => P53 {active}
Takes place in: intracellular
Enzyme or catalyst: PKR {active}
Where:
  P53: family of Homo sapiens TP53; Bos taurus TP53; Canis lupus familiaris TP53; Danio rerio tp53; Macaca mulatta TP53; Mus musculus Trp53; Pan troglodytes TP53; Rattus norvegicus Tp53
Next: step 60

Step 60. Transport
Equation: P53 {active} [intracellular] => P53 {active} [nucleus]
Next: Pro-apoptotic

Step 61. State transition
Equation: ELF2alpha => ELF2alpha {active}
Takes place in: intracellular
Enzyme or catalyst: Caspase 3 {active} | PKR {active} | Caspase 7 {active}
Where:
  ELF2alpha: family of Homo sapiens EIF2S1; Arabidopsis thaliana At2g40290, EIF2A; Bos taurus EIF2S1; Caenorhabditis elegans eif-2alpha; Canis lupus familiaris EIF2S1; Danio rerio eif2s1a, eif2s1b; Drosophila melanogaster eIF2alpha; Gallus gallus EIF2S1; Halobacterium salinarum NRC-1 eif2a; Macaca mulatta EIF2S1; Methanocaldococcus jannaschii DSM 2661 eif2a; Methanosarcina acetivorans C2A eif2A; Monodelphis domestica EIF2S1; Mus musculus Eif2s1; Pan troglodytes EIF2S1; Pyrobaculum aerophilum str. IM2 eif2a; Rattus norvegicus Eif2s1; Saccharolobus solfataricus P2 eif2a; Saccharomyces cerevisiae S288C SUI2; Schizosaccharomyces pombe 972h- tif211

Step 62. Dissociation
Equation: Complex (IGFR2/Granzyme B) => IGFR2 + Granzyme B {active}
Takes place in: intracellular
Where:
  Complex (IGFR2/Granzyme B) = complex of Granzyme B, IGFR2
  Granzyme B: family of Homo sapiens GZMH, GZMB; Mus musculus Gzmb; Rattus norvegicus Gzmb
  IGFR2: family of Homo sapiens IGF2R; Bos taurus IGF2R; Macaca mulatta IGF2R; Mus musculus Igf2r; Pan troglodytes IGF2R; Rattus norvegicus Igf2r
Next: step 63, step 64

Step 63. Heterodimer association
Equation: IGFR2 [intracellular] + Granzyme B => Complex (IGFR2/Granzyme B) [intracellular]
Next: step 62

Step 64. State transition
Equation: Caspase 10 => Caspase 10 {active}
Takes place in: intracellular
Enzyme or catalyst: Granzyme B {active}

Step 65. Transport
Equation: NFkappaB {active} [intracellular] => NFkappaB {active} [nucleus]
Where:
  NFkappaB: family of Homo sapiens RELB, RELA, NFKB2, NFKB1, REL; Bos taurus NFKB2, RELA, NFKB1; Canis lupus familiaris RELA, RELB, NFKB2; Gallus gallus REL, NFKB1; Macaca mulatta NFKB1, LOC714689, RELA, RELB, REL; Mus musculus Nfkb1, Rela, Rel, Nfkb2, Relb; Pan troglodytes RELB, RELA, NFKB2, REL, NFKB1; Rattus norvegicus Rela, Nfkb1, Nfkb2
Next: Anti-apoptosis

Step 66. Heterodimer association
Equation: IkappaB + NFkappaB {active} => Complex (IkappaB/NFkappaB)
Takes place in: intracellular
Where:
  Complex (IkappaB/NFkappaB) = complex of NFkappaB, IkappaB

Genes (107): AIFM1, AKT1, AKT2, AKT3, APAF1, ATF1, ATF2, ATF3, ATF4, ATF6, ATF6B, ATF7, BAG3, BAG4, BAK1, BAX, BCL2, BCL2L1, BCL2L10, BCL2L11, BCL2L2, BIK, BIRC2, BIRC3, BOK, CASP10, CASP3, CASP7, CASP8, CASP9, CFLAR, CHUK, CRADD, CREM, CYCS, DAXX, DIABLO, EIF2AK2, EIF2S1, ENDOG, FADD, FAS, FASLG, FOS, GZMB, GZMH, HSPA1A, HSPA1B, HSPA1L, HSPA2, HSPA5, HSPA6, HSPA8, IGF2R, IKBKB, JDP2, JUN, LTA, LTB, MADD, MAP2K3, MAP2K4, MAP2K7, MAP3K1, MAP3K14, MAP3K5, MAP4K2, MAP4K3, MAP4K4, MAPK1, MAPK10, MAPK3, MAPK8, MAPK9, MCL1, NFKB1, NFKB2, NFKBIA, PIK3CA, PIK3CB, PIK3CD, PIK3CG, PRKCA, PRKCB, PRKCD, PRKCE, PRKCG, PRKCH, PRKCQ, PRKRA, REL, RELA, RELB, RIPK1, TMBIM6, TNF, TNFRSF10A, TNFRSF10B, TNFRSF10C, TNFRSF10D, TNFRSF1A, TNFRSF1B, TNFSF10, TP53, TRADD, TRAF2, XIAP